12,18-didecarboxysiroheme (cpd35389) in ModelSEED biochemistry

formula C40H38FeN4O12, charge -6, mass 822.607; SMILES CC1=C(CCC(=O)[O-])C2=Cc3c(CCC(=O)[O-])c(C)c4[n]3[Fe-2]35[N]6C(=CC7=[N+]3C(=C4)[C@@H](CCC(=O)[O-])[C@]7(C)CC(=O)[O-])[C@H](CCC(=O)[O-])[C@](C)(CC(=O)[O-])C6=CC1=[N+]25; InChIKey ULMUKGURVBKYRK-ROIUPZQWSA-H

Synonyms: DDSH

MetaCyc CPD-17068

Formed in:
- 2 H+ + Siroheme <=> 2 CO2 + 12,18-didecarboxysiroheme (rxn41217, EC 4.1.1.111)
Consumed in:
- 2 S-Adenosyl-L-methionine + 2 Donor-H2 + 12,18-didecarboxysiroheme <=> 2 Acetate + 2 L-Methionine + 2 H+ + 2 5'-Deoxyadenosine + 2 Acceptor + Fe-coproporphyrin III (rxn41877)
- 2 H2O + 2 S-Adenosyl-L-methionine + 12,18-didecarboxysiroheme <=> 2 L-Methionine + 2 H+ + 2 Propionate + 2 5'-Deoxyadenosine + pre-heme d1 (rxn46806)